probable transporter (PA1882)

Organism: Pseudomonas aeruginosa PAO1
Location: Cytoplasmic Membrane

Gene Ontology
Component: integral component of membrane